Automatic matches of the figure's words to Homo sapiens gene names (unchecked): LSP1, RELB, IL1B, NFATC1, NFATC3, EGR2, EGR3, IL10, SYK, PLCG2, CALM1

Caption: Schematic of DEGs in C-type lectin receptor signaling pathway in orange-spotted grouper spleens
Paper: Transcriptomic and metabolomic insights into the role of the flgK gene in the pathogenicity of Pseudomonas plecoglossicida to orange-spotted grouper (Epinephelus coioides). Biao Yuan, et al. Zool Res. 2022 Nov 18;43(6):952-965. PMC9700492, F5
Pathway figure: Transcriptomic and metabolomic insights into the role of the flgK gene in the pathogenicity of Pseudomonas plecoglossicida to orange-spotted grouper (Epinephelus coioides)
